olcegepant
Mus musculus, Comparative Toxicogenomics Database, MeSH C406305

Interactions in context:
- olcegepant inhibits the reaction [[Dibutyl Phthalate co-treated with Ovalbumin] results in increased expression of CALCA protein] (PMID 38157815)
- olcegepant inhibits the reaction [[Dibutyl Phthalate co-treated with Ovalbumin] results in increased phosphorylation of GATA3 protein] (PMID 38157815)
- olcegepant inhibits the reaction [[Dibutyl Phthalate co-treated with Ovalbumin] results in increased expression of IL1RL1 protein] (PMID 38157815)
- olcegepant inhibits the reaction [[Dibutyl Phthalate co-treated with Ovalbumin] results in increased expression of IL33 protein] (PMID 38157815)
- olcegepant inhibits the reaction [[Dibutyl Phthalate co-treated with Ovalbumin] results in increased expression of TRPV1 protein] (PMID 38157815)

Effects on cell and tissue processes:
- olcegepant inhibits the reaction [[Dibutyl Phthalate co-treated with Ovalbumin] results in increased positive regulation of calcium ion import], in Lung, Neurons (PMID 38157815)
- olcegepant inhibits the reaction [[Dibutyl Phthalate co-treated with Ovalbumin] results in increased positive regulation of eosinophil extravasation], in Lung (PMID 38157815)
- olcegepant inhibits the reaction [[Dibutyl Phthalate co-treated with Ovalbumin] results in increased positive regulation of inflammatory response], in Lung (PMID 38157815)
- olcegepant inhibits the reaction [[Dibutyl Phthalate co-treated with Ovalbumin] results in increased positive regulation of lymphoid progenitor cell differentiation], in Lung (PMID 38157815)
- olcegepant inhibits the reaction [[Dibutyl Phthalate co-treated with Ovalbumin] results in increased positive regulation of type I hypersensitivity], in Lung (PMID 38157815)
- olcegepant inhibits the reaction [CALCA protein results in increased vasodilation], in Meningeal Arteries (PMID 17059436)
- olcegepant inhibits the reaction [Capsaicin results in increased vasodilation], in Meningeal Arteries (PMID 17059436)
